Decreased, Ketogenesis
Key event 477, AOP-Wiki

Level of organisation: Cellular
Cell type: eukaryotic cell
Component: process ketosis (D007662), action decreased
Upstream events: Down Regulation, HMGCS2
Downstream events: Accumulation, Fatty acid

Part of:
- NR1I2 (Pregnane X Receptor, PXR)  activation leading to hepatic steatosis (AOP 60, as key event)